Caption: Proposed biosynthetic pathway for salvinorin A.
Paper: Biosynthesis and Synthetic Biology of Psychoactive Natural Products. Cooper S. Jamieson, et al. Chem Soc Rev. ;50(12):6950-7008. PMC8217322, F29
Pathway figure: Biosynthesis and Synthetic Biology of Psychoactive Natural Products
